Reaction catalysed:
- hydrolysis of (1->4)-alpha-D-glucosidic linkage in 4-alpha-D-[(1->4)-alpha-D-glucanosyl]n trehalose to yield trehalose and (1->4)-alpha-D-glucan
Pathways recorded on its proteins:
- Glycan biosynthesis; trehalose biosynthesis (9)

Swiss-Prot proteins (9 in 9 organisms):
- Arthrobacter ramosus: treZ (Q9AJN6)
- Arthrobacter sp. (strain Q36): treZ (Q44316)
- Brevibacterium helvolum: treZ (O52520)
- Deinococcus radiodurans (strain ATCC 13939 / DSM 20539 / JCM 16871 / CCUG 27074 / LMG 4051 / NBRC 15346 / NCIMB 9279 / VKM B-1422 / R1): treZ (Q9RX51)
- Mycobacterium tuberculosis (strain ATCC 25618 / H37Rv): treZ (P9WQ23)
- Mycobacterium tuberculosis (strain CDC 1551 / Oshkosh): treZ (P9WQ22)
- Rhizobium sp. (strain M-11): treZ (Q53238)
- Saccharolobus solfataricus (Sulfolobus solfataricus): treZ (Q55088)
- Saccharolobus solfataricus (strain ATCC 35092 / DSM 1617 / JCM 11322 / P2) (Sulfolobus solfataricus): treZ (P95867)

This is EC 3.2.1.141, 4-alpha-D-{(1->4)-alpha-D-glucano}trehalose trehalohydrolase.
Other names: maltooligosyl trehalose trehalohydrolase; malto-oligosyltrehalose trehalohydrolase
Class: Hydrolases (EC 3.-.-.-) > Glycosylases (EC 3.2.-.-) > Glycosidases, i.e. enzymes hydrolyzing O- and S-glycosyl compounds (EC 3.2.1.-)
